# ANAPC10
Organism: Homo sapiens
Identifier: Q9UM13
Protein name: Anaphase-promoting complex subunit 10

Regulation collected from pathway and interaction resources:
- CDC27 (Cell division cycle protein 27 homolog) activates ANAPC10 [CancerCellMap, ELM, HINT, HPRD, LMPID, NetPath, Wang; PMID 10500174, 11524682, 26083744, 26496610, 27120157, 27259151, 27509861, 27522463, 31455778, 32307883, 33789095, 35271311, 37735619]
- ANAPC1 (Anaphase-promoting complex subunit 1) activates ANAPC10 [CancerCellMap, HINT, NetPath, Wang; PMID 10500174, 26083744, 27120157, 27259151, 27509861, 27522463, 31455778, 32307883, 33789095, 37735619]
- ANAPC7 (Anaphase-promoting complex subunit 7) activates ANAPC10 [HINT, HPRD, NetPath, Wang; PMID 26083744, 27120157, 27509861, 31455778, 32307883, 33789095, 10318877, 10500174]
- CDK1 (Cyclin-dependent kinase 1) activates ANAPC10 [ACSN, Wang; PMID 12124778, 15279786, 15917306, 17303408, 17660363, 18590585, 19652693, 7575488]
- FBXO5 (F-box only protein 5) inhibits ANAPC10 [ACSN, DIP, HINT; PMID 15279786, 17303408, 17660363, 18590585, 7575488, 23708001, 26083744, 33961781]
- CDC14A (Dual specificity protein phosphatase CDC14A) inhibits ANAPC10 [ACSN, Wang; PMID 15279786, 17303408, 17660363, 18590585, 20144767, 7575488]
- CDC16 (Cell division cycle protein 16 homolog) activates ANAPC10 [CancerCellMap, HINT, HPRD, NetPath, Wang; PMID 10500174, 20360068, 26496610, 35271311, 10318877]
- CDC20 (Cell division cycle protein 20 homolog) activates ANAPC10 [HINT, HPRD, Wang; PMID 10318877, 27120157, 27509861, 31455778, 32307883]
- ANAPC2 (Anaphase-promoting complex subunit 2) activates ANAPC10 [CancerCellMap, HINT, NetPath, Wang; PMID 10500174, 26083744, 33789095, 35271311]
- CDC23 (Cell division cycle protein 23 homolog) activates ANAPC10 [CancerCellMap, HINT, HPRD, NetPath, Wang; PMID 10500174, 26496610, 35271311, 10318877]
- PLK1 (Serine/threonine-protein kinase PLK1) activates ANAPC10 [ACSN, Wang; PMID 18931676, 19270156, 19622404, 19686080]
- ANAPC4 (Anaphase-promoting complex subunit 4) activates ANAPC10 [CancerCellMap, HINT, NetPath, Wang; PMID 10500174, 26083744, 35271311]
- CDC26 (Anaphase-promoting complex subunit CDC26) activates ANAPC10 [HINT, Wang; PMID 27509861, 33961781, 35271311]
- BUB1B (Mitotic checkpoint serine/threonine-protein kinase BUB1 beta) inhibits ANAPC10 [HINT, Wang; PMID 27509861, 32307883]
- CCNB1 (G2/mitotic-specific cyclin-B1) activates ANAPC10 [HINT, Wang; PMID 20080579, 37735619]
- FZR1 (Fizzy-related protein homolog) activates ANAPC10 [CancerCellMap, HINT, NetPath, Wang; PMID 10500174, 26083744]
- ANAPC11 (Anaphase-promoting complex subunit 11) activates ANAPC10 [HPRD, Wang; PMID 11739784]
- ANAPC5 (Anaphase-promoting complex subunit 5) activates ANAPC10 [CancerCellMap, NetPath, Wang; PMID 10500174]
- Signalling regulators without a cited paper, each activates ANAPC10: ADRM1, ANAPC13, CDC14B, CHP1, CHP2, HSPB1, IDE, PAAF1, POMP, PPP3CA, PPP3CB, PPP3CC, PPP3R1, PPP3R2, PSMA1, PSMA2, PSMA3, PSMA4, PSMA5, PSMA6, PSMA7, PSMA8, PSMB1, PSMB10, PSMB11, PSMB2, PSMB3, PSMB4, PSMB5, PSMB6, PSMB7, PSMB8, PSMB9, PSMC1, PSMC2, PSMC3, PSMC4, PSMC5, PSMC6, PSMD1, PSMD10, PSMD11, PSMD12, PSMD13, PSMD14, PSMD2, PSMD3, PSMD4, PSMD5, PSMD6, PSMD7, PSMD8, PSMD9, PSME1, PSME2, PSME3, PSME4, PSMF1, RAD23B, SEM1, SLC10A2, TRIP12, UBE3A, UBE3C, UBQLN1, UBR1, UBXN1, UCHL5 [Wang]
- Signalling regulators without a cited paper, each inhibits ANAPC10: BUB3, CCNE1, CCNE2, CDK2, MAD2L1, MAD2L2 [Wang]
- AR (Androgen receptor) induces transcription of ANAPC10 [DoRothEA-A, DoRothEA-reviews, HTRIdb, DoRothEA confidence A; PMID 17721441, 20610535]
- FOXP3 (Forkhead box protein P3) regulates transcription of ANAPC10 [HTRIdb; PMID 20554955]
- Binding partners, no direction known: ANAPC10 [CancerCellMap, NetPath; PMID 10500174]; SMAD3 [HPRD, SPIKE; PMID 15144564, 16189514]

Intercellular roles and location: intracellular
NetPath pathways: Transforming growth factor beta (TGF-beta) receptor